Pathway figure: Role of Insulin-Induced Reactive Oxygen Species in the Insulin Signaling Pathway
Paper: Role of Insulin-Induced Reactive Oxygen Species in the Insulin Signaling Pathway. BARRY J. GOLDSTEIN, et al. Antioxid Redox Signal. ;7(7-8):1021-1031. PMC1434604, F2

Caption: Regulation of PTPase catalytic activity by oxidation, conjugation, and reduction of the catalytic cysteine residue.A key feature of PTPases in the regulation of signal transduction is the modulation of their activity by alterations of the oxidation-reduction state of the enzyme catalytic center. The catalytic cysteine of the PTPases is especially reactive because of the low pKa of the sulfhydryl that favors a relatively ionized state of the cysteinyl hydrogen (), and stepwise oxidation of the catalytic cysteine residue of PTPases by reactive oxygen species to more inert forms is a major source of enzymatic regulation in vivo (, , ). Oxidation of the catalytic thiol to the sulfenic (—SOH) form is reversible. Higher order oxidation to sulfinic (—SO2H) and sulfonic (—SO3H) forms can lead to irreversible PTPase inactivation. Mildly oxidized PTPases can undergo disulfide conjugation in the cell with glutathione (). A novel sulfenyl-amide derivative of PTP1B has been shown to undergo GSH conjugation or direct biochemical reduction with DTT (, ). Active enzyme can be regenerated from glutathiolated enzyme by cellular GSH reductases. Whereas the sulfonic-acid derivative of the active site cysteine is felt to be irreversible, the sulfinic-acid derivative may be reduced by a novel class of recently described sulfiredoxin enzymes () to a conjugated form that precedes the regeneration of the active enzyme. These mechanisms of PTPase regulation are an active area of current research. See text for further discussion and references.
